Glucan 1,3-beta-glucosidase 2 (gene EXG2, UniProt Q5AIA1, HMDBP12650); also called Exo-1,3-beta-glucanase 2

Organism: Candida albicans SC5314
EC: 3.2.1.58
Specific function: Beta-glucanases participate in the metabolism of beta-glucan, the main structural component of the cell wall. EXG2 is not heavily involved in the exoglucanase function of the adhesion process.
Domains: Cellulase (PF00150)

Pathways
Starch and sucrose metabolism (map00500)

Gene Ontology
Biological process: cell wall organization; cellular glucan metabolic process; glucan catabolic process
Cellular component: cell surface; extracellular region; anchored to plasma membrane
Molecular function: glucan exo-1,3-beta-glucosidase activity; beta-glucosidase activity

References
PMID 15123810, PMID 17419877, PMID 24025428, PMID 12845604, PMID 12419804, PMID 16455273, PMID 19824013, PMID 21592964, PMID 21713010, PMID 23136884